Relations of Homo sapiens ZNNT1 in Comparative Toxicogenomics Database, through Pathway Commons

ZNNT1 is affected by acrylamide [PMID 32763439]; bisphenol A [PMID 33670352]; perfluorooctanoic acid [PMID 36326898]; sodium arsenite [PMID 34032870].